OGT, O-linked N-acetylglucosamine (GlcNAc) transferase (Homo sapiens)

Lipid-related gene in the LIPID MAPS Proteome Database (LMP001229). Gene ID 8473. UniProt O15294.

Synonyms: HRNT1; O-GLCNAC
Map Location: Xq13
EC Number: 2.4.1.255
Summary: This gene encodes a glycosyltransferase that catalyzes the addition of a single N-acetylglucosamine in O-glycosidic linkage to serine or threonine residues. Since both phosphorylation and glycosylation compete for similar serine or threonine residues, the two processes may compete for sites, or they may alter the substrate specificity of nearby sites by steric or electrostatic effects. The protein contains multiple tetratricopeptide repeats that are required for optimal recognition of substrates. Alternatively spliced transcript variants encoding distinct isoforms have been found for this gene. [provided by RefSeq, Oct 2009]
Biophysicochemical Properties: Kinetic parameters: KM=1.8 uM for UDP-N-acetyl-D-glucosamine ;
Catalytic Activity: UDP-N-acetyl-D-glucosamine + [protein]-L- serine = UDP + [protein]-3-O-(N-acetyl-D-glucosaminyl)-L-serine.
Catalytic Activity: UDP-N-acetyl-D-glucosamine + [protein]-L- threonine = UDP + [protein]-3-O-(N-acetyl-D-glucosaminyl)-L- threonine.
Disease: Note=Regulation of OGT activity and altered O- GlcNAcylations are implicated in diabetes and Alzheimer disease. O-GlcNAcylation of AKT1 affects insulin signaling and, possibly diabetes. Reduced O-GlcNAcylations and resulting increased phosphorylations of MAPT/TAU are observed in Alzheimer disease (AD) brain cerebrum.
Enzyme Regulation: Subject to product inhibition by UDP.
Function: Catalyzes the transfer of a single N-acetylglucosamine from UDP-GlcNAc to a serine or threonine residue in cytoplasmic and nuclear proteins resulting in their modification with a beta- linked N-acetylglucosamine (O-GlcNAc). Glycosylates a large and diverse number of proteins including histone H2B, AKT1, EZH2, PFKL, KMT2E/MLL5, MAPT/TAU and HCFC1. Can regulate their cellular processes via cross-talk between glycosylation and phosphorylation or by affecting proteolytic processing. Involved in insulin resistance in muscle and adipocyte cells via glycosylating insulin signaling components and inhibiting the 'Thr-308' phosphorylation of AKT1, enhancing IRS1 phosphorylation and attenuating insulin signaling. Involved in glycolysis regulation by mediating glycosylation of 6-phosphofructokinase PFKL, inhibiting its activity (PubMed:22923583). Component of a THAP1/THAP3-HCFC1-OGT complex that is required for the regulation of the transcriptional activity of RRM1. Plays a key role in chromatin structure by mediating O-GlcNAcylation of 'Ser-112' of histone H2B
Function: Isoform 2: the mitochondrial isoform (mOGT) is cytotoxic and triggers apoptosis in several cell types including INS1, an insulinoma cell line.
Induction: Induction of the nucleocytoplasmic OGT (ncOGT) isoform in the liver on glucose deprivation is mediated by the decreased hexosamine biosynthesis pathway (HBP) flux.
Pathway: Protein modification; protein glycosylation.
Ptm: Phosphorylation on Ser-3 or Ser-4 by GSK3-beta positively regulates its activity.
Ptm: Ubiquitinated, leading to its proteasomal degradation.
Similarity: Belongs to the glycosyltransferase 41 family. O-GlcNAc transferase subfamily.
Similarity: Contains 13 TPR repeats. {ECO
Subcellular Location: Isoform 2: Mitochondrion. Membrane. Note=Associates with the mitochondrial inner membrane.
Subcellular Location: Isoform 3: Cytoplasm. Nucleus. Cell membrane. Note=Mostly in the nucleus. Retained in the nucleus via interaction with HCFC1. After insulin induction, translocated from the nucleus to the cell membrane via phophatidylinisotide binding. Colocalizes with AKT1 at the plasma membrane.
Subcellular Location: Isoform 4: Cytoplasm. Nucleus.
Subunit: Heterotrimer; consists of one 78 kDa subunit and two 110 kDa subunits dimerized via TPR repeats 6 and 7. Interacts (via TPR repeats 6 and 7) with ATXN10 (By similarity). Component of the MLL5-L complex, at least composed of KMT2E/MLL5, STK38, PPP1CA, PPP1CB, HCFC1, PPP1CC and ACTB. Component of a THAP1/THAP3-HCFC1- OGT complex. Component of the NSL complex at least composed of MOF/KAT8, KANSL1, KANSL2, KANSL3, MCRS1, PHF20, OGT1/OGT, WDR5 and HCFC1. Interacts directly with HCFC1; the interaction O- glycosylates HCFC1, regulates its proteolytic processing and transcriptional activity and, in turn, stabilizes OGT in the nucleus. Interacts (via TPRs 1-6) with SIN3A; the interaction mediates transcriptional repression in parallel with histone deacetylase. Interacts (via TPR 5-6) with TET1, TET2 and TET3. Interacts with ARNTL/BMAL1 (By similarity).
Tissue Specificity: Highly expressed in pancreas and to a lesser extent in skeletal muscle, heart, brain and placenta. Present in trace amounts in lung and liver.
KEGG pathways: Other types of O-glycan biosynthesis
Reactome pathways: Chromatin modifying enzymes; HATs acetylate histones
GO function: acetylglucosaminyltransferase activity (TAS); enzyme activator activity (IDA); phosphatidylinositol-3,4,5-trisphosphate binding (IDA); protein N-acetylglucosaminyltransferase activity (IDA); protein O-GlcNAc transferase activity (ISS)
GO process: apoptotic process (IDA); cellular response to retinoic acid (IMP); chromatin organization (TAS); circadian regulation of gene expression (ISS); histone H3-K4 trimethylation (IMP); histone H4-K16 acetylation (IDA); histone H4-K5 acetylation (IDA); histone H4-K8 acetylation (IDA); negative regulation of protein ubiquitination (ISS); phosphatidylinositol-mediated signaling (IDA); positive regulation of catalytic activity (IDA); positive regulation of granulocyte differentiation (IMP); positive regulation of histone H3-K27 methylation (IMP); positive regulation of histone H3-K4 methylation (IDA); positive regulation of proteolysis (IDA); positive regulation of transcription from RNA polymerase II promoter (IDA); protein O-linked glycosylation (IDA); regulation of gluconeogenesis involved in cellular glucose homeostasis (ISS); regulation of glycolytic process (IDA); regulation of insulin receptor signaling pathway (IDA); regulation of Rac protein signal transduction (IDA); response to insulin (IDA); response to nutrient (TAS); signal transduction (TAS)
GO component: cytoplasm (IDA); cytosol (IDA); histone acetyltransferase complex (IDA); microtubule organizing center (IDA); mitochondrion (IEA); MLL5-L complex (IDA); nucleoplasm (TAS); nucleus (IDA); plasma membrane (IDA)
Domains: O-GlcNAc transferase, C-terminal; Tetratricopeptide TPR1; Tetratricopeptide repeat; Tetratricopeptide repeat-containing domain; Tetratricopeptide-like helical domain